acetylesterase
Rhea reaction RHEA:12957

Enzyme classification: EC 3.1.1.6, acetylesterase
Equation: an acetyl ester + H2O = an aliphatic alcohol + acetate + H(+)
Participants:
- an acetyl ester [acetate ester]: CHEBI:47622; formula C2H3O2R, charge 0; SMILES *OC(C)=O
- H2O [water]: CHEBI:15377; formula H2O, charge 0; SMILES O
- an aliphatic alcohol [aliphatic alcohol]: CHEBI:2571; formula HOR, charge 0; SMILES *O
- acetate: CHEBI:30089; formula C2H3O2, charge -1; SMILES CC(=O)[O-]
- H(+) [hydron]: CHEBI:15378; formula H, charge 1; SMILES [H+]
Reaction SMILES (left to right): *OC(C)=O.[H]O[H]>>*O.CC(=O)[O-].[H+]
Status: approved, chemically balanced.
Gene Ontology function: GO:0008126 acetylesterase activity
Cross-references: EcoCyc ACETYLESTERASE-RXN; MetaCyc ACETYLESTERASE-RXN; KEGG R00628
Comment: Cited by: "An acetyl esterase of Trichoderma reesei and its role in the hydrolysis of acetyl xylans." Poutanen K., Sundberg M. Appl. Microbiol. Biotechnol. 28:419-424(1987)
Specific form of: a carboxylic ester + H2O = an alcohol + a carboxylate + H(+) (RHEA:21164)
General form of 2 reaction(s):
- 4-methylumbelliferyl acetate + H2O = 4-methylumbelliferone + acetate + H(+) (RHEA:12208)
- ethyl acetate + H2O = ethanol + acetate + H(+) (RHEA:58148)

Enzymes curated in Swiss-Prot (38 proteins, 16 organisms):
- Bos taurus (Bovine): CEL, Bile salt-activated lipase (P30122; physiological direction left-to-right; experimental; PMID:10220579); AADAC, Deacylase AADAC (Q0P5B7; physiological direction left-to-right; by similarity); ABHD2, Monoacylglycerol lipase ABHD2 (Q5EA42; physiological direction left-to-right; by similarity)
- Homo sapiens (Human): ABHD2, Monoacylglycerol lipase ABHD2 (P08910; physiological direction left-to-right; experimental; PMID:27247428); CEL, Bile salt-activated lipase (P19835; physiological direction left-to-right; experimental; PMID:10220579); AADAC, Deacylase AADAC (P22760; physiological direction left-to-right; experimental; PMID:21856291, PMID:22207054, PMID:22415931, PMID:33446525, PMID:34450168)
- Mus musculus (Mouse): Cel, Bile salt-activated lipase (Q64285; physiological direction left-to-right; by similarity); Aadac, Deacylase AADAC (Q99PG0; physiological direction left-to-right; experimental; PMID:19654421, PMID:34450168); Abhd2, Monoacylglycerol lipase ABHD2 (Q9QXM0; physiological direction left-to-right; by similarity)
- Mycobacterium tuberculosis (strain ATCC 25618 / H37Rv): Rv0045c, Esterase Rv0045c (I6XU97; experimental; PMID:20957207); lipY, Triacylglycerol lipase (I6Y2J4; experimental; PMID:26398213); TB22.2, Esterase Rv3036c (I6YF08; experimental; PMID:25224799); Rv1075c, GDSL-like esterase Rv1075c (O53423; experimental; PMID:31001637); lipU, Esterase LipU (O53424; experimental; PMID:28164792, PMID:28327423); lipI, Esterase LipI (P71668; experimental; PMID:27154903); lipL, Esterase/beta-lactamase LipL (P71778; experimental; PMID:26398213, PMID:26672466); lipN, Carboxylic ester hydrolase LipN (P95125; experimental; PMID:26212120); lipC, Esterase LipC (P96402; experimental; PMID:22038913); nlhH, Carboxylesterase NlhH (P9WK87; physiological direction left-to-right; experimental; PMID:15373841); Rv1288, Esterase Rv1288 (P9WM39; experimental; PMID:30560095); tesA, Thioesterase TesA (P9WQD5; experimental; PMID:30292819); PE11, Esterase PE11 (Q79FR5; experimental; PMID:26902658)
- Oryctolagus cuniculus (Rabbit): AADAC, Deacylase AADAC (Q7M370; physiological direction left-to-right; experimental; PMID:9665742)
- Pseudideonella sakaiensis (Ideonella sakaiensis): ISF6_4831, Poly(ethylene terephthalate) hydrolase (A0A0K8P6T7; experimental; PMID:26965627, PMID:30502092)
- Thermobifida alba (Thermomonospora alba): est2, Cutinase est2 (F7IX06; physiological direction left-to-right; experimental; PMID:20393707, PMID:22183084)
- Thermobifida cellulosilytica: cut1, Cutinase 1 (E9LVH8; physiological direction left-to-right; experimental; PMID:23592055); cut2, Cutinase 2 (E9LVH9; physiological direction left-to-right; experimental; PMID:23592055)
- Thermobifida fusca (Thermomonospora fusca): cut_1, Cutinase cut1 (G8GER6; experimental; PMID:23604968); cut2, Cutinase cut2 (Q6A0I4; physiological direction left-to-right; experimental; PMID:23604968, PMID:24728714)
- Thermothelomyces thermophilus (Myceliophthora thermophila): aes1, Acetylesterase (T2FKR1; experimental; PMID:24140638)
- Trichoderma reesei (Filamentous fungus) (Hypocrea jecorina): aes1, Acetylesterase (A7J2C6; experimental; PMID:18978092, PMID:24140638)
- Unknown prokaryotic organism: Leaf-branch compost cutinase (G9BY57; experimental; PMID:22194294)
- Danio rerio (Zebrafish) (Brachydanio rerio): abhd2b, Monoacylglycerol lipase ABHD2 (Q05AK6; physiological direction left-to-right; by similarity); abhd2a, Monoacylglycerol lipase ABHD2 (Q802V6; physiological direction left-to-right; by similarity)
- Macaca fascicularis (Crab-eating macaque) (Cynomolgus monkey): ABHD2, Monoacylglycerol lipase ABHD2 (Q4R2Y9; physiological direction left-to-right; by similarity)
- Rattus norvegicus (Rat): Cel, Bile salt-activated lipase (P07882; physiological direction left-to-right; by similarity); Aadac, Deacylase AADAC (Q9QZH8; physiological direction left-to-right; by similarity)
- Thermothelomyces thermophilus (strain ATCC 42464 / BCRC 31852 / DSM 1799) (Sporotrichum thermophile): aes1, Acetylesterase (G2QJ27; by similarity)

Literature: PMID:15373841, PMID:28164792, PMID:27154903, PMID:13032041, PMID:30292819, PMID:26212120, PMID:26398213, PMID:18978092, PMID:27247428, PMID:20957207, PMID:25224799, PMID:29491250, PMID:16748846, PMID:24140638
